Drug: Veralipride (INN)
KEGG drug D07311
Also called: Agreal (TN)

Properties
Formula: C17H25N3O5S
Exact mass: 383.1515
Mol weight: 383.46

Efficacy
Neuroleptic

Class
Neuropsychiatric agent
DG03200  Antipsychotic agent
DG01941  Benzamide antipsychotic

Classification
Anatomical Therapeutic Chemical (ATC) classification > N NERVOUS SYSTEM > N05 PSYCHOLEPTICS > N05A ANTIPSYCHOTICS > N05AL Benzamides > N05AL06 Veralipride
Drug groups > Neuropsychiatric agent > DG03200  Antipsychotic agent > DG01941  Benzamide antipsychotic

Comment
Benzamide derivative
ATC code: N05AL06

Cross-references
CAS: 66644-81-3
PubChem: 51091648
LigandBox: D07311
J-GLOBAL: J19.193K
